Organism: Homo sapiens

Steps (the source gives no order):

Step 1. CASP5 cleaves GSDMD
Caspase-5 (CASP5), along with caspase-4 (CASP4), is activated in response to cytosolic bacterial lipopolysaccharide (LPS) (Shi J et al. 2014, 2015; Vigano E et al. 2015; Lagrange B et al. 2018). Once activated, CASP5 cleaves gasdermin D (GSDMD) at aspartic acid 275 (D275) within the central linker region, generating a 31-kDa N-terminal fragment (GSDMD(1–275)) and a 22-kDa C-terminal fragment (GSDMD(276–484)) (Shi J et al. 2015; Ding J et al. 2016; Liu Z et al. 2019; Yang J et al. 2018; Kuang S et al. 2017; Zhao Y et al., 2018; Wang K et al., 2020). The N-terminal fragment has pore-forming activity and inserts into lipid membranes to form 10–16 nm pores, leading to pyroptotic cell death (Liu X et al., 2016; Ding J et al., 2016; Sborgi L et al., 2016; Aglietti RA et al., 2016; Feng S et al. 2018). The C-terminal fragment maintains an autoinhibitory interaction with the N-terminal domain in full-length GSDMD, and its cleavage by inflammatory caspases, CASP4 or CASP5, releases this inhibition, enabling pyroptosis (Shi J et al. 2015; Ding J et al. 2016; Liu Z et al. 2019; Yang J et al. 2018; Kuang S et al. 2017; Wang K et al., 2020). Further, GSDMD binding can enhance the catalytic activity of CASP4 by stabilizing its active dimer, suggesting a similar mechanism may apply to CASP5 (Wang K et al. 2020). The expression of GSDMD (1-275), but not the C-terminal fragment of GSDMD (276-484), induced pyroptosis in human embryonic kidney 293 (HEK293) cells (Shi J et al. 2015). In addition to causing membrane rupture, GSDMD pores allow for the secretion of proinflammatory cytokines IL-1β and IL-18, amplifying the immune response in mammals (Shi J et al. 2015; Kayagaki N et al., 2015; Ding J et al. 2016; Evavold CL et al. 2018; reviewed by Broz P et al., 2020; Liu X et al., 2021). Caspase-11, the murine ortholog of human CASP4 and CASP5, similarly cleaves Gsdmd, triggering pyroptosis in mice indicating a conserved mechanism of GSDMD-mediated cell death across species (Shi J et al. 2015; Kayagaki N et al. 2015).
Inputs: GSDMD
Outputs: GSDMD(276-484) + GSDMD(1-275)
Takes place in: cytosol
Enzyme or catalyst: CASP5 tetramer, cysteine-type endopeptidase activity (EC 3.4.22.-)
Inhibited by: Caspase-3
Where:
  CASP5 tetramer = complex of 2 Caspase-5 p10/p20 dimer
  Caspase-5 p10/p20 dimer = complex of CASP5(347-434), CASP5(137-327)
  Caspase-3 = complex of 2 Caspase-3 heterodimer
  Caspase-3 heterodimer = complex of CASP3(29-175), CASP3(176-277)
Evidence (PubMed): 29990470, 26508369, 33692549, 32109412, 31097341, 28928145, 27281216, 29177860, 29891674, 27339137, 26375259, 31690840, 25119034, 26375003, 27383986, 27418190, 29195811
Follows, from another pathway: CASP5 autocatalysis on LPS micelles; GSDMD expression mediated by IRF2, IRF1
Leads on, in another pathway, to: GSDMD (1-275) binds PIPs; GSDMD (1-275) binds bacterial cardiolipin; GSDMD (1-275) binds cardiolipin

Step 2. CASP5 cleaves IL18 at D36
Similar to CASP4, CASP5 efficiently cleaves pro-interleukin-18 (pro-IL-18) at aspartic acid residue D36, producing the mature, biologically active cytokine (Shi X et al., 2023; Devant P et al., 2023; Exconde PM et al., 2023, 2024). Structural and biochemical analyses revealed that this cleavage relies on a bivalent recognition mechanism, in which pro-IL-18 binds CASP4/CASP5 through two interfaces: the protease exosite binds a hydrophobic pocket within pro-IL-18, while the active site of caspase engages charged residues located within and adjacent to the tetrapeptide recognition motif in the pro-domain (Shi X et al., 2023; Devant P et al., 2023). The mature IL-18 cytokine is released through gasdermin D (GSDMD) pores, amplifying the inflammatory response in mammals (Shi J et al., 2015; Kayagaki N et al., 2015; reviewed by Broz P et al., 2020; Liu X et al., 2021).
Inputs: IL18(1-193)
Outputs: IL18(37-193) + IL18(1-36)
Takes place in: cytosol
Enzyme or catalyst: CASP5 tetramer, cysteine-type endopeptidase activity (EC 3.4.22.-)
Evidence (PubMed): 37993712, 38837391, 37993714, 26375003, 33692549, 38103201, 26375259, 31690840
Follows, from another pathway: CASP5 autocatalysis on LPS micelles; Expression of IL18, ALOX5
Leads on, in another pathway, to: Interleukin-1 family are secreted

Step 3. CASP5 cleaves IL1B at D27
Caspase-5 (CASP5) cleaves pro–IL‑1β at D27, generating a p27 fragment that is considered inactive and unable to engage the interleukin-1 receptor (IL-1R), thereby blocking IL-1β signaling (Exconde PM et al., 2023; reviewed by Exconde PM, 2024).
Inputs: pro-IL1B
Outputs: IL1B(1-27)
Takes place in: cytosol
Enzyme or catalyst: CASP5 tetramer, cysteine-type endopeptidase activity (EC 3.4.22.-)
Evidence (PubMed): 38837391, 38103201
Follows, from another pathway: CASP5 autocatalysis on LPS micelles

Participating genes (5): CASP3, CASP5, GSDMD, IL18, IL1B

Name of the pathway: CASP5-mediated substrate cleavage
Reactome R-HSA-9960525; GO: pyroptotic inflammatory response (GO:0070269)

Parent pathway: Activation of inflammatory caspases

Caspase-5 (CASP5), like CASP4, is activated by cytosolic bacterial lipopolysaccharide (LPS). Once activated, CASP5 cleaves gasdermin D (GSDMD), a substrate also targeted by CASP1, CASP4, and Casp11, a murine homolog of human CASP4 and CASP5 (Shi J et al., 2014, 2015; Kayagaki N et al., 2015; Wang K et al., 2020). The cleavage at aspartic acid residue 275 (D275) within the central linker region of GSDMD releases a cytotoxic 31-kDa N-terminal fragment (GSDMD(1–275)) and a 22-kDa C-terminal fragment (GSDMD(276–484)). The N-terminal fragment has pore-forming activity, inserting into lipid membranes to form 10–16 nm pores, which ultimately drive pyroptotic cell death (Liu X et al., 2016; Ding J et al., 2016; Sborgi L et al., 2016; Aglietti RA et al., 2016; Feng S et al., 2018). The C-terminal fragment maintains an autoinhibitory interaction with the N-terminal domain in full-length GSDMD, and its cleavage by inflammatory caspases, CASP1, CASP4, or CASP5, releases this inhibition, enabling pyroptosis (Shi J et al. 2015; Ding J et al. 2016; Liu Z et al. 2019; Yang J et al. 2018; Kuang S et al. 2017; Wang K et al., 2020). Similar to CASP4, CASP5 directly cleaves pro-inflammatory cytokines of the interleukin-1 (IL-1) family, including pro-IL-18 and pro-IL-1β, exhibiting distinct substrate preferences (reviewed by Exconde PM, 2024). CASP5 efficiently cleaves pro-IL-18 at D36, producing the mature, biologically active cytokine (Shi X et al., 2023; Devant P et al., 2023; Exconde PM et al., 2023). Structural and biochemical analyses revealed that this cleavage relies on a bivalent recognition mechanism, in which pro-IL-18 binds CASP4/CASP5 through two interfaces: the protease exosite binds a hydrophobic pocket within pro-IL-18, while the active site of caspase engages charged residues located within and adjacent to the tetrapeptide recognition motif in the pro-domain (Shi X et al., 2023; Devant P et al., 2023). In contrast, CASP5 cleaves pro–IL‑1β at D27, producing an inactive fragment that lacks receptor-stimulating activity (Exconde PM et al., 2023; reviewed by Exconde PM, 2024). CASP5 may also contribute to pro-IL-1α processing and maturation (Wiggins KA et al., 2019). Mature IL-1 cytokines are released through GSDMD pores, amplifying the inflammatory response in mammals (Shi J et al., 2015; Kayagaki N et al., 2015; reviewed by Broz P et al., 2020; Liu X et al., 2021).
Evidence (PubMed): 37993712, 38837391, 29990470, 33692549, 38103201, 32109412, 31097341, 27281216, 28928145, 29177860, 29891674, 27339137, 31690840, 26375259, 25119034, 37993714, 26375003, 27383986, 30916891, 27418190